Pathway figure: Mitochondrial and cytosolic pathways leading to D2-L2 hydroxyglutaric acid (D-L-2HG) accumulation (see text for explanation)
Paper: The Mitochondrial Citrate Carrier SLC25A1/CIC and the Fundamental Role of Citrate in Cancer, Inflammation and Beyond. Rami Mosaoa, et al. Biomolecules. 2021 Feb;11(2):141. PMC7912299, Figure 8
Possible Homo sapiens genes, matched automatically to the figure's text: CIC, MDH2, D2HGDH, L2HGDH, MDH1, PHGDH

Caption: Mitochondrial and cytosolic pathways leading to D2-L2 hydroxyglutaric acid (D-L-2HG) accumulation (see text for explanation). The proposed model envisions that as a consequence of disruption of CIC-mediated citrate export activity, cytosolic citrate is reduced, leading to loss of the feedback loop on PFK. This leads to enhanced glycolysis and production of pyruvate, which, on one side, is converted to lactate, resulting in lactic acidosis. Excess pyruvate also enters mitochondria, where it is converted to citrate/isocitrate. Due to a lack of the export activity of CIC, this excess citrate is converted to TCA cycle intermediates downstream of citrate, leading to accumulation of α-KG and also of succinate, fumarate and malate (not shown in the figure), which are then secreted in urine. In red are the potential steps for conversion of α-KG to L-2HG or D-2HG, by either IDH1 or IDH2; in blue are the enzymes involved in the degradation pathway. IDH1/IDH2m or wt: mutant or wild-type forms of these enzymes. See text for additional abbreviations.
